Organism: Bordetella bronchiseptica (strain ATCC BAA-588 / NCTC 13252 / RB50) (Alcaligenes bronchisepticus)

Member: Glycerol-3-phosphate dehydrogenase [NAD(P)+], gene gpsA (BB0294), UniProt Q7WQN6, EC 1.1.1.94
  dihydroxyacetone phosphate + NADH + H(+) => sn-glycerol 3-phosphate + NAD(+) [RHEA:11092]
  dihydroxyacetone phosphate + NADPH + H(+) => sn-glycerol 3-phosphate + NADP(+) [RHEA:11096]
  Location: Cytoplasm
  Evidence for the pathway: by sequence model

Pathway: glycerophospholipid metabolism (membrane lipid metabolism) in Bordetella bronchiseptica (strain ATCC BAA-588 / NCTC 13252 / RB50) (Alcaligenes bronchisepticus).
